IL11-mediated signaling pathway (Human)
Organism: Homo sapiens
Type: Gene Ontology causal activity model
Gene products: IL11, IL11RA, IL6ST, JAK1, STAT3

Activities:
1. cytokine activity, enabled by IL11 [direct assay: PMID 33397952]
   input: IL11RA [PMID 8637716]
   occurs in: extracellular region [PMID 33397952]
   part of: interleukin-11-mediated signaling pathway [PMID 33397952]
   directly positively regulates (+) step 2 (IL11RA interleukin-11 receptor activity)
2. interleukin-11 receptor activity, enabled by IL11RA [direct assay: PMID 8637716]
   occurs in: plasma membrane [PMID 8637716]
   part of: interleukin-11-mediated signaling pathway [PMID 8637716]
   directly positively regulates (+) step 3 (IL6ST coreceptor activity) [direct assay: PMID 8637716]
3. coreceptor activity, enabled by IL6ST [direct assay: PMID 8637716]
   input: JAK1 [PMID 8272873]
   occurs in: plasma membrane [PMID 8637716]
   part of: interleukin-11-mediated signaling pathway [PMID 8637716]
   directly positively regulates (+) step 4 (JAK1 protein tyrosine kinase activity) [direct assay: PMID 8272873]
4. protein tyrosine kinase activity, enabled by JAK1 [direct assay: PMID 8272873]
   input: STAT3 [PMID 8637716]
   occurs in: extrinsic component of cytoplasmic side of plasma membrane [PMID 8272873]
   part of: interleukin-11-mediated signaling pathway [PMID 8272872]
   directly positively regulates (+) step 5 (STAT3 DNA-binding transcription factor activity) [direct assay: PMID 19915009]
5. DNA-binding transcription factor activity, enabled by STAT3 [direct assay: PMID 28781374]
   occurs in: nucleus [PMID 28781374]
   part of: interleukin-11-mediated signaling pathway (part of cell differentiation) [PMID 28781374]